Dimethylallyl diphosphate biosynthesis in Thermosynechococcus vestitus (strain NIES-2133 / IAM M-273 / BP-1)

Class: Isoprenoid biosynthesis

Sub-pathway: dimethylallyl diphosphate from (2E)-4-hydroxy-3-methylbutenyl diphosphate
Step 1 of 1: 4-hydroxy-3-methylbut-2-enyl diphosphate reductase, gene ispH (tlr1041), UniProt Q8DK29, EC 1.17.7.4
  isopentenyl diphosphate + 2 oxidized [2Fe-2S]-[ferredoxin] + H2O = (2E)-4-hydroxy-3-methylbut-2-enyl diphosphate + 2 reduced [2Fe-2S]-[ferredoxin] + 2 H(+) [RHEA:24488]
  dimethylallyl diphosphate + 2 oxidized [2Fe-2S]-[ferredoxin] + H2O = (2E)-4-hydroxy-3-methylbut-2-enyl diphosphate + 2 reduced [2Fe-2S]-[ferredoxin] + 2 H(+) [RHEA:24825]
  Cofactors: [4Fe-4S] cluster
  Evidence for the pathway: by sequence model
